Relations of Homo sapiens ZDHHC6 in Comparative Toxicogenomics Database, through Pathway Commons

ZDHHC6 is affected by 2-methylcholine [PMID 21179406]; Arsenic Trioxide [PMID 20458559]; aristolochic acid A [PMID 33212167]; coumestrol [PMID 19167446]; cyclosporin A [PMID 25562108]; deguelin [PMID 33512557]; doxorubicin [PMID 29803840]; leflunomide [PMID 28988120]; ozone [PMID 35430440]; paracetamol [PMID 22230336]; sodium arsenite [PMID 28589171]; valproic acid [PMID 23179753, 25979313, 29154799].